One subsystem of OptFlux repository model iOD907, a genome-scale metabolic model of Kluyveromyces lactis NRRL Y-1140: 76 reactions and 7 genes.

- C04618_(3R)-3-Hydroxybutanoyl-[acyl-carrier protein]_C4H7O2SR <=> C00001 H2O + C04246_But-2-enoyl-[acyl-carrier protein]_C4H5OSR in the cytoplasmic. R04428 C3 ((3R)-3-Hydroxybutanoyl-[acyl-carrierprotein]<=>But-2-enoyl-[acyl-carrierprotein]+H2O) (EC 4.2.1.59), encoded by FAS1_KLULA_KLLA0B02717g. KEGG R04428.
- C00001 H2O + C05755 Decanoyl-[acp] => C00229_Acyl-carrier protein_HSR + C01571_Decanoic acid_C10H20O2 in the cytoplasmic. R08158 C3 (Decanoyl-[acp]+H2O=>Acyl-carrierprotein+Decanoicacid), no gene assigned. KEGG R08158.
- C00001 H2O + C05761 Tetradecanoyl-[acp] <=> C00229_Acyl-carrier protein_HSR + C06424_Tetradecanoic acid_C14H28O2 in the cytoplasmic. R08159 C3 (Tetradecanoyl-[acp]+H2O<=>Acyl-carrierprotein+Tetradecanoicacid) (EC 3.1.2.14), encoded by FAS1_KLULA_KLLA0B02717g. KEGG R08159.
- C00229_Acyl-carrier protein_HSR + C00083 Malonyl-CoA <=> C01209_Malonyl-[acyl-carrier protein]_C3H3O3SR + C00010 CoA in the cytoplasmic. R01626 C3 (Malonyl-CoA+Acyl-carrierprotein<=>CoA+Malonyl-[acyl-carrierprotein]) (EC 2.3.1.39, 2.3.1.85, 2.3.1.86), encoded by FAS1_KLULA_KLLA0B02717g or FAS2_KLULA_KLLA0C15983g or MCT1_KLULA_KLLA0D07051g. KEGG R01626.
- C05749 Hexanoyl-[acp] + C01209_Malonyl-[acyl-carrier protein]_C3H3O3SR => C05750 3-Oxooctanoyl-[acp] + C00011 CO2 + C00229_Acyl-carrier protein_HSR in the cytoplasmic. R04957 C3 (Hexanoyl-[acp]+Malonyl-[acyl-carrierprotein]=>3-Oxooctanoyl-[acp]+CO2+Acyl-carrierprotein) (EC 2.3.1.179, 2.3.1.180, 2.3.1.41, 2.3.1.85, 2.3.1.86), encoded by CEM1_KLULA_KLLA0C08239g or FAS1_KLULA_KLLA0B02717g or FAS2_KLULA_KLLA0C15983g. KEGG R04957.
- C00024 Acetyl-CoA + C00229_Acyl-carrier protein_HSR => C00010 CoA + C03939_Acetyl-[acyl-carrier protein]_C2H3OSR in the cytoplasmic. R01624 C3 (Acetyl-CoA+Acyl-carrierprotein=>CoA+Acetyl-[acyl-carrierprotein]) (EC 2.3.1.180, 2.3.1.38, 2.3.1.85, 2.3.1.86), encoded by FAS1_KLULA_KLLA0B02717g or FAS2_KLULA_KLLA0C15983g. KEGG R01624.
- C03939_Acetyl-[acyl-carrier protein]_C2H3OSR + C01209_Malonyl-[acyl-carrier protein]_C3H3O3SR => C00011 CO2 + C00229_Acyl-carrier protein_HSR + C05744 Acetoacetyl-[acp] in the cytoplasmic. R04355 C3 (Acetyl-[acyl-carrierprotein]+Malonyl-[acyl-carrierprotein]=>Acetoacetyl-[acp]+CO2+Acyl-carrierprotein) (EC 2.3.1.179, 2.3.1.180, 2.3.1.41, 2.3.1.85, 2.3.1.86), encoded by CEM1_KLULA_KLLA0C08239g. KEGG R04355.
- C04618_(3R)-3-Hydroxybutanoyl-[acyl-carrier protein]_C4H7O2SR + C00006 NADP+ <=> C00005 NADPH + C00080 H+ + C05744 Acetoacetyl-[acp] in the cytoplasmic. R04533 C3 ((3R)-3-Hydroxybutanoyl-[acyl-carrierprotein]+NADP+<=>Acetoacetyl-[acp]+NADPH+H+) (EC 1.1.1.100, 2.3.1.85, 2.3.1.86), encoded by FAS2_KLULA_KLLA0C15983g. KEGG R04533.
- C00006 NADP+ + C05745 Butyryl-[acp] <=> C00005 NADPH + C04246_But-2-enoyl-[acyl-carrier protein]_C4H5OSR + C00080 H+ in the cytoplasmic. R04430 C3 (Butyryl-[acp]+NADP+<=>But-2-enoyl-[acyl-carrierprotein]+NADPH+H+) (EC 1.3.1.10), encoded by ETR1_KLLA0F24552g. KEGG R04430.
- C00024 Acetyl-CoA + C04419_Carboxybiotin-carboxyl-carrier protein_C18H26N5O6SR2 + C00080 H+ <=> C00083 Malonyl-CoA + C06250 Holo-[carboxylase] in the cytoplasmic. R04386 C3 (Acetyl-CoA+Carboxybiotin-carboxyl-carrierprotein+H+<=>Malonyl-CoA+Holo-[carboxylase]) (EC 6.4.1.2), encoded by ACC1_KLULA_KLLA0F06072g. KEGG R04386.
- C00002 ATP + C06250 Holo-[carboxylase] + C00288 HCO3- <=> C00008 ADP + C00009 Orthophosphate + C04419_Carboxybiotin-carboxyl-carrier protein_C18H26N5O6SR2 in the cytoplasmic. R04385 C3 (ATP+Holo-[carboxylase]+HCO3-<=>ADP+Orthophosphate+Carboxybiotin-carboxyl-carrierprotein) (EC 6.3.4.14), encoded by ACC1_KLULA_KLLA0F06072g. KEGG R04385.
- C04620_(3R)-3-Hydroxyoctanoyl-[acyl-carrier protein]_C8H15O2SR + C00006 NADP+ <=> C05750 3-Oxooctanoyl-[acp] + C00005 NADPH + C00080 H+ in the cytoplasmic. R04536 C3 ((3R)-3-Hydroxyoctanoyl-[acyl-carrierprotein]+NADP+<=>3-Oxooctanoyl-[acp]+NADPH+H+) (EC 1.1.1.100, 2.3.1.85, 2.3.1.86), encoded by FAS1_KLULA_KLLA0B02717g or FAS2_KLULA_KLLA0C15983g or OAR1_KLULA_KLLA0C12694g. KEGG R04536.
- C00003 NAD+ + C05755 Decanoyl-[acp] <=> C05754 trans-Dec-2-enoyl-[acp] + C00004 NADH + C00080 H+ in the cytoplasmic. R04961 C3 (Decanoyl-[acp]+NAD+<=>trans-Dec-2-enoyl-[acp]+NADH+H+) (EC 1.3.1.9, 2.3.1.86), encoded by FAS1_KLULA_KLLA0B02717g or FAS2_KLULA_KLLA0C15983g. KEGG R04961.
- C05223_Dodecanoyl-[acyl-carrier protein]_C12H23OSR + C00003 NAD+ <=> C00004 NADH + C00080 H+ + C05758 trans-Dodec-2-enoyl-[acp] in the cytoplasmic. R04724 C3 (Dodecanoyl-[acyl-carrierprotein]+NAD+<=>trans-Dodec-2-enoyl-[acp]+NADH+H+) (EC 1.3.1.9, 2.3.1.86), encoded by FAS1_KLULA_KLLA0B02717g or FAS2_KLULA_KLLA0C15983g. KEGG R04724.
- C05764 Hexadecanoyl-[acp] + C00003 NAD+ <=> C05763 trans-Hexadec-2-enoyl-[acp] + C00004 NADH + C00080 H+ in the cytoplasmic. R04969 C3 (Hexadecanoyl-[acp]+NAD+<=>trans-Hexadec-2-enoyl-[acp]+NADH+H+) (EC 1.3.1.9, 2.3.1.86), encoded by FAS1_KLULA_KLLA0B02717g or FAS2_KLULA_KLLA0C15983g. KEGG R04969.
- C00003 NAD+ + C05761 Tetradecanoyl-[acp] <=> C05760 trans-Tetradec-2-enoyl-[acp] + C00004 NADH + C00080 H+ in the cytoplasmic. R04966 C3 (Tetradecanoyl-[acp]+NAD+<=>trans-Tetradec-2-enoyl-[acp]+NADH+H+) (EC 1.3.1.9, 2.3.1.86), encoded by FAS1_KLULA_KLLA0B02717g or FAS2_KLULA_KLLA0C15983g. KEGG R04966.
- C05749 Hexanoyl-[acp] + C00003 NAD+ <=> C05748 trans-Hex-2-enoyl-[acp] + C00004 NADH + C00080 H+ in the cytoplasmic. R04955 C3 (Hexanoyl-[acp]+NAD+<=>trans-Hex-2-enoyl-[acp]+NADH+H+) (EC 1.3.1.9, 2.3.1.86), encoded by FAS1_KLULA_KLLA0B02717g or FAS2_KLULA_KLLA0C15983g. KEGG R04955.
- C00003 NAD+ + C05752 Octanoyl-[acp] <=> C05751 trans-Oct-2-enoyl-[acp] + C00004 NADH + C00080 H+ in the cytoplasmic. R04958 C3 (Octanoyl-[acp]+NAD+<=>trans-Oct-2-enoyl-[acp]+NADH+H+) (EC 1.3.1.9, 2.3.1.86), encoded by FAS1_KLULA_KLLA0B02717g or FAS2_KLULA_KLLA0C15983g. KEGG R04958.
- C00003 NAD+ + C05745 Butyryl-[acp] <=> C00004 NADH + C04246_But-2-enoyl-[acyl-carrier protein]_C4H5OSR + C00080 H+ in the cytoplasmic. R04429 C3 (Butyryl-[acp]+NAD+<=>But-2-enoyl-[acyl-carrierprotein]+NADH+H+) (EC 1.3.1.9, 2.3.1.86), encoded by FAS1_KLULA_KLLA0B02717g or FAS2_KLULA_KLLA0C15983g. KEGG R04429.
- C00007 Oxygen + C00004 NADH + C00080 H+ + C05764 Hexadecanoyl-[acp] => 2 C00001 H2O + C16520_Hexadecenoyl-[acyl-carrier protein]_C16H29OSR + C00003 NAD+ in the cytoplasmic. R08161 C3 (Hexadecanoyl-[acp]+Reducedacceptor+Oxygen=>Hexadecenoyl-[acyl-carrierprotein]+Acceptor+2H2O) (EC 1.14.19.2), no gene assigned. KEGG R08161.
- C00001 H2O + C05764 Hexadecanoyl-[acp] => C00229_Acyl-carrier protein_HSR + C00249_Hexadecanoic acid_C16H32O2 in the cytoplasmic. R01706 C3 (Hexadecanoyl-[acp]+H2O=>Acyl-carrierprotein+Hexadecanoicacid) (EC 2.3.1.85, 3.1.2.14), encoded by FAS1_KLULA_KLLA0B02717g. KEGG R01706.
- C00001 H2O + C04088_Octadecanoyl-[acyl-carrier protein]_C18H35OSR => C01530_Octadecanoic acid_C18H36O2 + C00229_Acyl-carrier protein_HSR in the cytoplasmic. R08163 C3 (Octadecanoyl-[acyl-carrierprotein]+H2O=>Acyl-carrierprotein+Octadecanoicacid) (EC 3.1.2.14), encoded by FAS1_KLULA_KLLA0B02717g. KEGG R08163.
- C00001 H2O + C16520_Hexadecenoyl-[acyl-carrier protein]_C16H29OSR => C00229_Acyl-carrier protein_HSR + C08362_(9Z)-Hexadecenoic acid_C16H30O2 in the cytoplasmic. R08162 C3 (Hexadecenoyl-[acyl-carrierprotein]+H2O=>Acyl-carrierprotein+(9Z)-Hexadecenoicacid) (EC 3.1.2.14), encoded by FAS1_KLULA_KLLA0B02717g. KEGG R08162.
- C00001 H2O + C01203_Oleoyl-[acyl-carrier protein]_C18H33OSR => C00229_Acyl-carrier protein_HSR + C00712_(9Z)-Octadecenoic acid_C18H34O2 in the cytoplasmic. R02814 C3 (Oleoyl-[acyl-carrierprotein]+H2O=>Acyl-carrierprotein+(9Z)-Octadecenoicacid) (EC 3.1.2.14), encoded by FAS1_KLULA_KLLA0B02717g. KEGG R02814.
- C04620_(3R)-3-Hydroxyoctanoyl-[acyl-carrier protein]_C8H15O2SR <=> C05751 trans-Oct-2-enoyl-[acp] + C00001 H2O in the cytoplasmic. R04537 C3 ((3R)-3-Hydroxyoctanoyl-[acyl-carrierprotein]<=>trans-Oct-2-enoyl-[acp]+H2O) (EC 2.3.1.85, 2.3.1.86, 4.2.1.59), encoded by FAS1_KLULA_KLLA0B02717g or FAS2_KLULA_KLLA0C15983g. KEGG R04537.
- C04633_(3R)-3-Hydroxypalmitoyl-[acyl-carrier protein]_C16H31O2SR <=> C05763 trans-Hexadec-2-enoyl-[acp] + C00001 H2O in the cytoplasmic. R04544 C3 ((3R)-3-Hydroxypalmitoyl-[acyl-carrierprotein]<=>trans-Hexadec-2-enoyl-[acp]+H2O) (EC 2.3.1.85, 2.3.1.86, 4.2.1.59), encoded by FAS1_KLULA_KLLA0B02717g or FAS2_KLULA_KLLA0C15983g. KEGG R04544.
- C05757 (R)-3-Hydroxydodecanoyl-[acp] <=> C00001 H2O + C05758 trans-Dodec-2-enoyl-[acp] in the cytoplasmic. R04965 C3 ((R)-3-Hydroxydodecanoyl-[acp]<=>trans-Dodec-2-enoyl-[acp]+H2O) (EC 2.3.1.85, 2.3.1.86, 4.2.1.59), encoded by FAS1_KLULA_KLLA0B02717g or FAS2_KLULA_KLLA0C15983g. KEGG R04965.
- C04688_(3R)-3-Hydroxytetradecanoyl-[acyl-carrier protein]_C14H27O2SR <=> C05760 trans-Tetradec-2-enoyl-[acp] + C00001 H2O in the cytoplasmic. R04568 C3 ((3R)-3-Hydroxytetradecanoyl-[acyl-carrierprotein]<=>trans-Tetradec-2-enoyl-[acp]+H2O) (EC 2.3.1.85, 2.3.1.86, 4.2.1.59), encoded by FAS1_KLULA_KLLA0B02717g or FAS2_KLULA_KLLA0C15983g. KEGG R04568.
- C04619_(3R)-3-Hydroxydecanoyl-[acyl-carrier protein]_C10H19O2SR <=> C05754 trans-Dec-2-enoyl-[acp] + C00001 H2O in the cytoplasmic. R04535 C3 ((3R)-3-Hydroxydecanoyl-[acyl-carrierprotein]<=>trans-Dec-2-enoyl-[acp]+H2O) (EC 2.3.1.85, 2.3.1.86, 4.2.1.59), encoded by FAS1_KLULA_KLLA0B02717g or FAS2_KLULA_KLLA0C15983g. KEGG R04535.
- C05747 (R)-3-Hydroxyhexanoyl-[acp] <=> C05748 trans-Hex-2-enoyl-[acp] + C00001 H2O in the cytoplasmic. R04954 C3 ((R)-3-Hydroxyhexanoyl-[acp]<=>trans-Hex-2-enoyl-[acp]+H2O) (EC 2.3.1.85, 2.3.1.86, 4.2.1.59), encoded by FAS1_KLULA_KLLA0B02717g or FAS2_KLULA_KLLA0C15983g. KEGG R04954.
- C05223_Dodecanoyl-[acyl-carrier protein]_C12H23OSR + C00001 H2O => C02679_Dodecanoic acid_C12H24O2 + C00229_Acyl-carrier protein_HSR in the cytoplasmic. R04014 C3 (Dodecanoyl-[acyl-carrierprotein]+H2O=>Acyl-carrierprotein+Dodecanoicacid) (EC 3.1.2.14, 3.1.2.21), encoded by FAS1_KLULA_KLLA0B02717g. KEGG R04014.
- C05749 Hexanoyl-[acp] + C00006 NADP+ <=> C05748 trans-Hex-2-enoyl-[acp] + C00005 NADPH + C00080 H+ in the cytoplasmic. R04956 C3 (Hexanoyl-[acp]+NADP+<=>trans-Hex-2-enoyl-[acp]+NADPH+H+) (EC 1.3.1.10, 2.3.1.85), encoded by ETR1_KLLA0F24552g. KEGG R04956.
- C00006 NADP+ + C05747 (R)-3-Hydroxyhexanoyl-[acp] <=> C05746 3-Oxohexanoyl-[acp] + C00005 NADPH + C00080 H+ in the cytoplasmic. R04953 C3 ((R)-3-Hydroxyhexanoyl-[acp]+NADP+<=>3-Oxohexanoyl-[acp]+NADPH+H+) (EC 1.1.1.100, 2.3.1.85, 2.3.1.86), encoded by FAS1_KLULA_KLLA0B02717g or FAS2_KLULA_KLLA0C15983g or OAR1_KLULA_KLLA0C12694g. KEGG R04953.
- C04633_(3R)-3-Hydroxypalmitoyl-[acyl-carrier protein]_C16H31O2SR + C00006 NADP+ <=> C05762 3-Oxohexadecanoyl-[acp] + C00005 NADPH + C00080 H+ in the cytoplasmic. R04543 C3 ((3R)-3-Hydroxypalmitoyl-[acyl-carrierprotein]+NADP+<=>3-Oxohexadecanoyl-[acp]+NADPH+H+) (EC 1.1.1.100, 2.3.1.85, 2.3.1.86), encoded by FAS1_KLULA_KLLA0B02717g or FAS2_KLULA_KLLA0C15983g or OAR1_KLULA_KLLA0C12694g. KEGG R04543.
- C05764 Hexadecanoyl-[acp] + C00006 NADP+ <=> C05763 trans-Hexadec-2-enoyl-[acp] + C00005 NADPH + C00080 H+ in the cytoplasmic. R04970 C3 (Hexadecanoyl-[acp]+NADP+<=>trans-Hexadec-2-enoyl-[acp]+NADPH+H+) (EC 1.3.1.10, 2.3.1.85), encoded by ETR1_KLLA0F24552g. KEGG R04970.
- C05223_Dodecanoyl-[acyl-carrier protein]_C12H23OSR + C00006 NADP+ <=> C00005 NADPH + C00080 H+ + C05758 trans-Dodec-2-enoyl-[acp] in the cytoplasmic. R04725 C3 (Dodecanoyl-[acyl-carrierprotein]+NADP+<=>trans-Dodec-2-enoyl-[acp]+NADPH+H+) (EC 1.3.1.10, 2.3.1.85), encoded by ETR1_KLLA0F24552g. KEGG R04725.
- C05752 Octanoyl-[acp] + C00006 NADP+ <=> C05751 trans-Oct-2-enoyl-[acp] + C00005 NADPH + C00080 H+ in the cytoplasmic. R04959 C3 (Octanoyl-[acp]+NADP+<=>trans-Oct-2-enoyl-[acp]+NADPH+H+) (EC 1.3.1.10, 2.3.1.85), encoded by ETR1_KLLA0F24552g. KEGG R04959.
- C05761 Tetradecanoyl-[acp] + C00006 NADP+ <=> C05760 trans-Tetradec-2-enoyl-[acp] + C00005 NADPH + C00080 H+ in the cytoplasmic. R04967 C3 (Tetradecanoyl-[acp]+NADP+<=>trans-Tetradec-2-enoyl-[acp]+NADPH+H+) (EC 1.3.1.10, 2.3.1.85), encoded by ETR1_KLLA0F24552g. KEGG R04967.
- C00006 NADP+ + C05755 Decanoyl-[acp] <=> C05754 trans-Dec-2-enoyl-[acp] + C00005 NADPH + C00080 H+ in the cytoplasmic. R04962 C3 (Decanoyl-[acp]+NADP+<=>trans-Dec-2-enoyl-[acp]+NADPH+H+) (EC 1.3.1.10, 2.3.1.85), encoded by ETR1_KLLA0F24552g. KEGG R04962.
- C05757 (R)-3-Hydroxydodecanoyl-[acp] + C00006 NADP+ <=> C00005 NADPH + C00080 H+ + C05756 3-Oxododecanoyl-[acp] in the cytoplasmic. R04964 C3 ((R)-3-Hydroxydodecanoyl-[acp]+NADP+<=>3-Oxododecanoyl-[acp]+NADPH+H+) (EC 1.1.1.100, 2.3.1.85, 2.3.1.86), encoded by FAS1_KLULA_KLLA0B02717g or FAS2_KLULA_KLLA0C15983g or OAR1_KLULA_KLLA0C12694g. KEGG R04964.
- C04688_(3R)-3-Hydroxytetradecanoyl-[acyl-carrier protein]_C14H27O2SR + C00006 NADP+ <=> C00005 NADPH + C00080 H+ + C05759 3-Oxotetradecanoyl-[acp] in the cytoplasmic. R04566 C3 ((3R)-3-Hydroxytetradecanoyl-[acyl-carrierprotein]+NADP+<=>3-Oxotetradecanoyl-[acp]+NADPH+H+) (EC 1.1.1.100, 2.3.1.85, 2.3.1.86), encoded by FAS1_KLULA_KLLA0B02717g or FAS2_KLULA_KLLA0C15983g or OAR1_KLULA_KLLA0C12694g. KEGG R04566.
- C04619_(3R)-3-Hydroxydecanoyl-[acyl-carrier protein]_C10H19O2SR + C00006 NADP+ <=> C05753 3-Oxodecanoyl-[acp] + C00005 NADPH + C00080 H+ in the cytoplasmic. R04534 C3 ((3R)-3-Hydroxydecanoyl-[acyl-carrierprotein]+NADP+<=>3-Oxodecanoyl-[acp]+NADPH+H+) (EC 1.1.1.100, 2.3.1.85, 2.3.1.86), encoded by FAS1_KLULA_KLLA0B02717g or FAS2_KLULA_KLLA0C15983g or OAR1_KLULA_KLLA0C12694g. KEGG R04534.
- C05223_Dodecanoyl-[acyl-carrier protein]_C12H23OSR + C01209_Malonyl-[acyl-carrier protein]_C3H3O3SR => C00011 CO2 + C00229_Acyl-carrier protein_HSR + C05759 3-Oxotetradecanoyl-[acp] in the cytoplasmic. R04726 C3 (Dodecanoyl-[acyl-carrierprotein]+Malonyl-[acyl-carrierprotein]=>3-Oxotetradecanoyl-[acp]+CO2+Acyl-carrierprotein) (EC 2.3.1.179, 2.3.1.180, 2.3.1.41, 2.3.1.85, 2.3.1.86), encoded by CEM1_KLULA_KLLA0C08239g or FAS1_KLULA_KLLA0B02717g or FAS2_KLULA_KLLA0C15983g. KEGG R04726.
- C05761 Tetradecanoyl-[acp] + C01209_Malonyl-[acyl-carrier protein]_C3H3O3SR => C05762 3-Oxohexadecanoyl-[acp] + C00011 CO2 + C00229_Acyl-carrier protein_HSR in the cytoplasmic. R04968 C3 (Tetradecanoyl-[acp]+Malonyl-[acyl-carrierprotein]=>3-Oxohexadecanoyl-[acp]+CO2+Acyl-carrierprotein) (EC 2.3.1.179, 2.3.1.180, 2.3.1.41, 2.3.1.85, 2.3.1.86), encoded by CEM1_KLULA_KLLA0C08239g or FAS1_KLULA_KLLA0B02717g or FAS2_KLULA_KLLA0C15983g. KEGG R04968.
- C05752 Octanoyl-[acp] + C01209_Malonyl-[acyl-carrier protein]_C3H3O3SR => C05753 3-Oxodecanoyl-[acp] + C00011 CO2 + C00229_Acyl-carrier protein_HSR in the cytoplasmic. R04960 C3 (Octanoyl-[acp]+Malonyl-[acyl-carrierprotein]=>3-Oxodecanoyl-[acp]+CO2+Acyl-carrierprotein) (EC 2.3.1.179, 2.3.1.180, 2.3.1.41, 2.3.1.85, 2.3.1.86), encoded by CEM1_KLULA_KLLA0C08239g or FAS1_KLULA_KLLA0B02717g or FAS2_KLULA_KLLA0C15983g. KEGG R04960.
- C05745 Butyryl-[acp] + C01209_Malonyl-[acyl-carrier protein]_C3H3O3SR => C05746 3-Oxohexanoyl-[acp] + C00011 CO2 + C00229_Acyl-carrier protein_HSR in the cytoplasmic. R04952 C3 (Butyryl-[acp]+Malonyl-[acyl-carrierprotein]=>3-Oxohexanoyl-[acp]+CO2+Acyl-carrierprotein) (EC 2.3.1.179, 2.3.1.180, 2.3.1.41, 2.3.1.85, 2.3.1.86), encoded by CEM1_KLULA_KLLA0C08239g or FAS1_KLULA_KLLA0B02717g or FAS2_KLULA_KLLA0C15983g. KEGG R04952.
- C01209_Malonyl-[acyl-carrier protein]_C3H3O3SR + C05755 Decanoyl-[acp] => C00011 CO2 + C00229_Acyl-carrier protein_HSR + C05756 3-Oxododecanoyl-[acp] in the cytoplasmic. R04963 C3 (Decanoyl-[acp]+Malonyl-[acyl-carrierprotein]=>3-Oxododecanoyl-[acp]+CO2+Acyl-carrierprotein) (EC 2.3.1.179, 2.3.1.180, 2.3.1.41, 2.3.1.85, 2.3.1.86), encoded by CEM1_KLULA_KLLA0C08239g or FAS1_KLULA_KLLA0B02717g or FAS2_KLULA_KLLA0C15983g. KEGG R04963.
- C04619_(3R)-3-Hydroxydecanoyl-[acyl-carrier protein]_C10H19O2SR <=> C00001 H2O + C05754 trans-Dec-2-enoyl-[acp] in the mitochondrial. R04535 C4 ((3R)-3-Hydroxydecanoyl-[acyl-carrierprotein]<=>trans-Dec-2-enoyl-[acp]+H2O) (EC 2.3.1.85, 2.3.1.86, 4.2.1.59), encoded by FAS1_KLULA_KLLA0B02717g or FAS2_KLULA_KLLA0C15983g. KEGG R04535.
- C00001 H2O + C16520_Hexadecenoyl-[acyl-carrier protein]_C16H29OSR => C08362_(9Z)-Hexadecenoic acid_C16H30O2 + C00229_Acyl-carrier protein_HSR in the mitochondrial. R08162 C4 (Hexadecenoyl-[acyl-carrierprotein]+H2O=>Acyl-carrierprotein+(9Z)-Hexadecenoicacid) (EC 3.1.2.14), encoded by FAS1_KLULA_KLLA0B02717g. KEGG R08162.
- C00229_Acyl-carrier protein_HSR + C00024 Acetyl-CoA => C03939_Acetyl-[acyl-carrier protein]_C2H3OSR + C00010 CoA in the mitochondrial. R01624 C4 (Acetyl-CoA+Acyl-carrierprotein=>CoA+Acetyl-[acyl-carrierprotein]) (EC 2.3.1.180, 2.3.1.85, 2.3.1.86), encoded by FAS1_KLULA_KLLA0B02717g or FAS2_KLULA_KLLA0C15983g. KEGG R01624.
- C03939_Acetyl-[acyl-carrier protein]_C2H3OSR + C01209_Malonyl-[acyl-carrier protein]_C3H3O3SR => C00011 CO2 + C00229_Acyl-carrier protein_HSR + C05744 Acetoacetyl-[acp] in the mitochondrial. R04355 C4 (Acetyl-[acyl-carrierprotein]+Malonyl-[acyl-carrierprotein]=>Acetoacetyl-[acp]+CO2+Acyl-carrierprotein) (EC 2.3.1.41), encoded by CEM1_KLULA_KLLA0C08239g. KEGG R04355.
- C00229_Acyl-carrier protein_HSR + C00083 Malonyl-CoA <=> C01209_Malonyl-[acyl-carrier protein]_C3H3O3SR + C00010 CoA in the mitochondrial. R01626 C4 (Malonyl-CoA+Acyl-carrierprotein<=>CoA+Malonyl-[acyl-carrierprotein]) (EC 2.3.1.39), encoded by FAS1_KLULA_KLLA0B02717g or MCT1_KLULA_KLLA0D07051g. KEGG R01626.
- C04618_(3R)-3-Hydroxybutanoyl-[acyl-carrier protein]_C4H7O2SR + C00006 NADP+ <=> C00005 NADPH + C00080 H+ + C05744 Acetoacetyl-[acp] in the mitochondrial. R04533 C4 ((3R)-3-Hydroxybutanoyl-[acyl-carrierprotein]+NADP+<=>Acetoacetyl-[acp]+NADPH+H+) (EC 1.1.1.100), encoded by FAS2_KLULA_KLLA0C15983g. KEGG R04533.
- C05755 Decanoyl-[acp] + C00003 NAD+ <=> C00004 NADH + C05754 trans-Dec-2-enoyl-[acp] + C00080 H+ in the mitochondrial. R04961 C4 (Decanoyl-[acp]+NAD+<=>trans-Dec-2-enoyl-[acp]+NADH+H+) (EC 1.3.1.9, 2.3.1.86), encoded by FAS1_KLULA_KLLA0B02717g or FAS2_KLULA_KLLA0C15983g. KEGG R04961.
- C00003 NAD+ + C05223_Dodecanoyl-[acyl-carrier protein]_C12H23OSR <=> C00004 NADH + C00080 H+ + C05758 trans-Dodec-2-enoyl-[acp] in the mitochondrial. R04724 C4 (Dodecanoyl-[acyl-carrierprotein]+NAD+<=>trans-Dodec-2-enoyl-[acp]+NADH+H+) (EC 1.3.1.9, 2.3.1.86), encoded by FAS1_KLULA_KLLA0B02717g or FAS2_KLULA_KLLA0C15983g. KEGG R04724.
- C05752 Octanoyl-[acp] + C00003 NAD+ <=> C00004 NADH + C00080 H+ + C05751 trans-Oct-2-enoyl-[acp] in the mitochondrial. R04958 C4 (Octanoyl-[acp]+NAD+<=>trans-Oct-2-enoyl-[acp]+NADH+H+) (EC 1.3.1.9, 2.3.1.86), encoded by FAS1_KLULA_KLLA0B02717g or FAS2_KLULA_KLLA0C15983g. KEGG R04958.
- C00003 NAD+ + C05749 Hexanoyl-[acp] <=> C05748 trans-Hex-2-enoyl-[acp] + C00004 NADH + C00080 H+ in the mitochondrial. R04955 C4 (Hexanoyl-[acp]+NAD+<=>trans-Hex-2-enoyl-[acp]+NADH+H+) (EC 1.3.1.9, 2.3.1.86), encoded by FAS1_KLULA_KLLA0B02717g or FAS2_KLULA_KLLA0C15983g. KEGG R04955.
- C00003 NAD+ + C05745 Butyryl-[acp] <=> C00004 NADH + C04246_But-2-enoyl-[acyl-carrier protein]_C4H5OSR + C00080 H+ in the mitochondrial. R04429 C4 (Butyryl-[acp]+NAD+<=>But-2-enoyl-[acyl-carrierprotein]+NADH+H+) (EC 1.3.1.9, 2.3.1.86), encoded by FAS1_KLULA_KLLA0B02717g or FAS2_KLULA_KLLA0C15983g. KEGG R04429.
- C05764 Hexadecanoyl-[acp] + C00003 NAD+ <=> C00004 NADH + C05763 trans-Hexadec-2-enoyl-[acp] + C00080 H+ in the mitochondrial. R04969 C4 (Hexadecanoyl-[acp]+NAD+<=>trans-Hexadec-2-enoyl-[acp]+NADH+H+) (EC 1.3.1.9, 2.3.1.86), encoded by FAS1_KLULA_KLLA0B02717g or FAS2_KLULA_KLLA0C15983g. KEGG R04969.
- C05761 Tetradecanoyl-[acp] + C00003 NAD+ <=> C00004 NADH + C05760 trans-Tetradec-2-enoyl-[acp] + C00080 H+ in the mitochondrial. R04966 C4 (Tetradecanoyl-[acp]+NAD+<=>trans-Tetradec-2-enoyl-[acp]+NADH+H+) (EC 1.3.1.9, 2.3.1.86), encoded by FAS1_KLULA_KLLA0B02717g or FAS2_KLULA_KLLA0C15983g. KEGG R04966.
- C04419_Carboxybiotin-carboxyl-carrier protein_C18H26N5O6SR2 [mitochondrial] + C00080 H+ [mitochondrial] + C00024 Acetyl-CoA [cytoplasmic] <=> C00083 Malonyl-CoA [mitochondrial] + C06250 Holo-[carboxylase] [mitochondrial]. R04386 C4 (Acetyl-CoA+Carboxybiotin-carboxyl-carrierprotein+H+<=>Malonyl-CoA+Holo-[carboxylase]) (EC 6.4.1.2), encoded by ACC1_KLULA_KLLA0F06072g. KEGG R04386.
- C00288 HCO3- + C06250 Holo-[carboxylase] + C00002 ATP <=> C00009 Orthophosphate + C04419_Carboxybiotin-carboxyl-carrier protein_C18H26N5O6SR2 + C00008 ADP in the mitochondrial. R04385 C4 (ATP+Holo-[carboxylase]+HCO3-<=>ADP+Orthophosphate+Carboxybiotin-carboxyl-carrierprotein) (EC 6.3.4.14), encoded by ACC1_KLULA_KLLA0F06072g. KEGG R04385.
- C05223_Dodecanoyl-[acyl-carrier protein]_C12H23OSR + C00006 NADP+ <=> C00005 NADPH + C00080 H+ + C05758 trans-Dodec-2-enoyl-[acp] in the mitochondrial. R04725 C4 (Dodecanoyl-[acyl-carrierprotein]+NADP+<=>trans-Dodec-2-enoyl-[acp]+NADPH+H+) (EC 1.3.1.10), encoded by ETR1_KLLA0F24552g. KEGG R04725.
- C05761 Tetradecanoyl-[acp] + C00006 NADP+ <=> C05760 trans-Tetradec-2-enoyl-[acp] + C00005 NADPH + C00080 H+ in the mitochondrial. R04967 C4 (Tetradecanoyl-[acp]+NADP+<=>trans-Tetradec-2-enoyl-[acp]+NADPH+H+) (EC 1.3.1.10), encoded by ETR1_KLLA0F24552g. KEGG R04967.
- C05745 Butyryl-[acp] + C00006 NADP+ <=> C04246_But-2-enoyl-[acyl-carrier protein]_C4H5OSR + C00005 NADPH + C00080 H+ in the mitochondrial. R04430 C4 (Butyryl-[acp]+NADP+<=>But-2-enoyl-[acyl-carrierprotein]+NADPH+H+) (EC 1.3.1.10), encoded by ETR1_KLLA0F24552g. KEGG R04430.
- C05752 Octanoyl-[acp] + C00006 NADP+ <=> C05751 trans-Oct-2-enoyl-[acp] + C00005 NADPH + C00080 H+ in the mitochondrial. R04959 C4 (Octanoyl-[acp]+NADP+<=>trans-Oct-2-enoyl-[acp]+NADPH+H+) (EC 1.3.1.10), encoded by ETR1_KLLA0F24552g. KEGG R04959.
- C00006 NADP+ + C05755 Decanoyl-[acp] <=> C05754 trans-Dec-2-enoyl-[acp] + C00005 NADPH + C00080 H+ in the mitochondrial. R04962 C4 (Decanoyl-[acp]+NADP+<=>trans-Dec-2-enoyl-[acp]+NADPH+H+) (EC 1.3.1.10), encoded by ETR1_KLLA0F24552g. KEGG R04962.
- C05764 Hexadecanoyl-[acp] + C00006 NADP+ <=> C05763 trans-Hexadec-2-enoyl-[acp] + C00005 NADPH + C00080 H+ in the mitochondrial. R04970 C4 (Hexadecanoyl-[acp]+NADP+<=>trans-Hexadec-2-enoyl-[acp]+NADPH+H+) (EC 1.3.1.10), encoded by ETR1_KLLA0F24552g. KEGG R04970.
- C05749 Hexanoyl-[acp] + C00006 NADP+ <=> C05748 trans-Hex-2-enoyl-[acp] + C00005 NADPH + C00080 H+ in the mitochondrial. R04956 C4 (Hexanoyl-[acp]+NADP+<=>trans-Hex-2-enoyl-[acp]+NADPH+H+) (EC 1.3.1.10), encoded by ETR1_KLLA0F24552g. KEGG R04956.
- C04619_(3R)-3-Hydroxydecanoyl-[acyl-carrier protein]_C10H19O2SR + C00006 NADP+ <=> C05753 3-Oxodecanoyl-[acp] + C00005 NADPH + C00080 H+ in the mitochondrial. R04534 C4 ((3R)-3-Hydroxydecanoyl-[acyl-carrierprotein]+NADP+<=>3-Oxodecanoyl-[acp]+NADPH+H+) (EC 1.1.1.100), encoded by FAS2_KLULA_KLLA0C15983g or OAR1_KLULA_KLLA0C12694g. KEGG R04534.
- C05747 (R)-3-Hydroxyhexanoyl-[acp] <=> C00001 H2O + C05748 trans-Hex-2-enoyl-[acp] in the mitochondrial. R04954 C4 ((R)-3-Hydroxyhexanoyl-[acp]<=>trans-Hex-2-enoyl-[acp]+H2O) (EC 2.3.1.85, 2.3.1.86, 4.2.1.59), encoded by FAS1_KLULA_KLLA0B02717g or FAS2_KLULA_KLLA0C15983g. KEGG R04954.
- C00001 H2O + C04088_Octadecanoyl-[acyl-carrier protein]_C18H35OSR => C01530_Octadecanoic acid_C18H36O2 + C00229_Acyl-carrier protein_HSR in the mitochondrial. R08163 C4 (Octadecanoyl-[acyl-carrierprotein]+H2O=>Acyl-carrierprotein+Octadecanoicacid) (EC 3.1.2.14), encoded by FAS1_KLULA_KLLA0B02717g. KEGG R08163.
- C04620_(3R)-3-Hydroxyoctanoyl-[acyl-carrier protein]_C8H15O2SR <=> C00001 H2O + C05751 trans-Oct-2-enoyl-[acp] in the mitochondrial. R04537 C4 ((3R)-3-Hydroxyoctanoyl-[acyl-carrierprotein]<=>trans-Oct-2-enoyl-[acp]+H2O) (EC 2.3.1.85, 2.3.1.86, 4.2.1.59), encoded by FAS1_KLULA_KLLA0B02717g or FAS2_KLULA_KLLA0C15983g. KEGG R04537.
- C04618_(3R)-3-Hydroxybutanoyl-[acyl-carrier protein]_C4H7O2SR <=> C00001 H2O + C04246_But-2-enoyl-[acyl-carrier protein]_C4H5OSR in the mitochondrial. R04428 C4 ((3R)-3-Hydroxybutanoyl-[acyl-carrierprotein]<=>But-2-enoyl-[acyl-carrierprotein]+H2O) (EC 4.2.1.59), encoded by FAS1_KLULA_KLLA0B02717g. KEGG R04428.
- C04633_(3R)-3-Hydroxypalmitoyl-[acyl-carrier protein]_C16H31O2SR <=> C00001 H2O + C05763 trans-Hexadec-2-enoyl-[acp] in the mitochondrial. R04544 C4 ((3R)-3-Hydroxypalmitoyl-[acyl-carrierprotein]<=>trans-Hexadec-2-enoyl-[acp]+H2O) (EC 2.3.1.85, 2.3.1.86, 4.2.1.59), encoded by FAS1_KLULA_KLLA0B02717g or FAS2_KLULA_KLLA0C15983g. KEGG R04544.
- C04688_(3R)-3-Hydroxytetradecanoyl-[acyl-carrier protein]_C14H27O2SR <=> C00001 H2O + C05760 trans-Tetradec-2-enoyl-[acp] in the mitochondrial. R04568 C4 ((3R)-3-Hydroxytetradecanoyl-[acyl-carrierprotein]<=>trans-Tetradec-2-enoyl-[acp]+H2O) (EC 2.3.1.85, 2.3.1.86, 4.2.1.59), encoded by FAS1_KLULA_KLLA0B02717g or FAS2_KLULA_KLLA0C15983g. KEGG R04568.

Genes: FAS1_KLULA_KLLA0B02717g, FAS2_KLULA_KLLA0C15983g, ETR1_KLLA0F24552g, CEM1_KLULA_KLLA0C08239g, ACC1_KLULA_KLLA0F06072g, OAR1_KLULA_KLLA0C12694g, MCT1_KLULA_KLLA0D07051g

Subsystem: Fatty acid biosynthesis